Stc1 (MGI:MGI:109131)
GO-CAM causal activity model. Organism: Mus musculus.

Annotated activities:
- Stc1 has hormone activity [author statement supported by traceable reference: PMID 11691643]
- Stc1 acts causally upstream of or within intracellular calcium ion homeostasis [author statement supported by traceable reference: PMID 11691643]
- Stc1 acts causally upstream of or within intracellular monoatomic anion homeostasis [author statement supported by traceable reference: PMID 11691643]
Other statements:
- Stc1 (located in extracellular region) [direct assay: PMID 11146507]